RPS12: innate immunity interactions
Curated in InnateDB. Organism: Homo sapiens.

APP physically associates with RPS12 (physical association). protein array, PMID 21832049
RNF2 (RING1B) physically associates with RPS12 (physical association). coimmunoprecipitation, epithelial cell, prostate gland, PMID 24457600